A biochemical reaction

## Equation
Long-chain aldehyde + NAD+ + H2O <=> Long-chain carboxylate + NADH + H+

## Compounds
H2O (C00001, H2O)
NAD+ (C00003, C21H28N7O14P2)
NADH (C00004, C21H29N7O14P2)
H+ (C00080, H)
Long-chain carboxylate (C00347, C3H5O2R)
Long-chain aldehyde (C00609, C3H5OR)

## Substrate-product pairs
NAD+ / NADH (RC00001)
Long-chain carboxylate / Long-chain aldehyde (RC00080)

The reaction described above: long-chain-aldehyde:NAD+ oxidoreductase
KEGG reaction R02039

## Enzymes
long-chain-aldehyde dehydrogenase (EC 1.2.1.48)

## Cross-references
RHEA: 10655
